Reaction: H2O + 3'-L-Aspartyl-floxuridine <-> L-Aspartate + 5-Fluorodeoxyuridine (SABIO-RK)
MetaNetX Reaction: MNXR131307

Sus scrofa: carboxylesterase (EC 3.1.1.1), Q29550. Source: Nucleoside ester prodrug substrate specificity of liver carboxylesterase (PMID 16223870).
  3'-L-Aspartyl-floxuridine + H2O => 5-Fluorodeoxyuridine + L-Aspartate; tissue liver; pH 7.4, 37 °C; concentration(unknown compound) 0.044 mg/ml, concentration(3'-L-Aspartyl-floxuridine) 7.8e-05 to 0.005 M, kcat/Km(3'-L-Aspartyl-floxuridine) 38.33 M^-1 s^-1, kcat 0.035 ± 0.001667 s^-1, Km(3'-L-Aspartyl-floxuridine) 0.00093 ± 0.00013 M, Vmax 1.667e-06 ± 0 mol s^-1 g^-1